Organism: Aspergillus terreus (strain NIH 2624 / FGSC A1156)

Member: 5-methylorsellinic acid synthase, gene ATEG_03629, UniProt Q0CRQ5, EC 2.3.1.-
  3 malonyl-CoA + acetyl-CoA + S-adenosyl-L-methionine + H(+) => 5-methylorsellinate + S-adenosyl-L-homocysteine + 3 CO2 + 4 CoA [RHEA:63056] PMID:24412543, PMID:31908094
  Function: Non-reducing polyketide synthase; part of the cluster A that mediates the biosynthesis of azasperpyranones, members of the azaphilone family that exhibit anti-cancer activities (PubMed:31908094). Azasperpyranones are synthesized by 2 clusters, A and B (PubMed:31908094). Cluster A is responsible for the production of the polyhydric phenol moiety while the azaphilonoid scaffold is produced by the cluster B (PubMed:31908094). The non-reducing polyketide synthase ATEG_03629 produces 5-methyl orsellinic acid, which is then reduced to 5-methyl orsellinic aldehyde by the NRPS-like protein ATEG_03630 (PubMed:24412543). 5-methyl orsellinic aldehyde is then first hydroxylated by the FAD-dependent monooxygenase ATEG_03635 and subsequently hydroxylated by the cytochrome P450 monooxygenase ATEG_03631 to produce the unstable polyhydric phenol precursor of azasperpyranones (PubMed:31908094). On the other hand, the polyketide synthase ATEG_07659 is responsible for producing the 3,5-dimethyloctadienone moiety from acetyl-CoA, three malonyl-CoA, and two S-adenosyl methionines (SAM) (Probable). The 3,5-dimethyloctadienone moiety is then loaded onto the SAT domain of ATEG_07661 and extended with four malonyl-CoA and one SAM, which leads to the formation of 2,4-dihydroxy-6-(5,7-dimethyl-2-oxo-trans-3-trans-5-nonadienyl)-3-methylbenzaldehyde (compound 8) after reductive release and aldol condensation (Probable). The FAD-dependent monooxygenase ATEG_07662 is the next enzyme in the biosynthesis sequence and hydroxylates the side chain at the benzylic position of compound 8 (Probable). In Aspergillus nidulans, afoF, the ortholog of the FAD-dependent oxygenase ATEG_07660, is the key enzyme for the biosynthesis of asperfuranone by catalyzing the hydroxylation at C-8 of to prevent the formation of a six-membered ring hemiacetal intermediate and thus facilitating the formation of a five-membered ring to produce asperfuranone (Probable). In Aspergillus terreus, ATEG_07660 is probably not functional, which leads to the formation of the six-membered ring hemiacetal intermediate presperpyranone instead of asperfuranone (Probable). Finally, ATEG_03636 is involved in the condensation of the polyhydric phenol moiety produced by cluster A and the perasperpyranone precursor produced by cluster B, to yield azasperpyranone A (Probable). Further modifications of azasperpyranone A result in the production of derivatives, including azasperpyranone B to F (PubMed:31908094).
  Evidence for the pathway: experimental (PMID:24412543, PMID:31908094)
Member: Adenylate-forming reductase, gene ATEG_03630, UniProt Q0CRQ4, EC 1.2.1.-
  5-methylorsellinate + NADPH + ATP + H(+) => 2,4-dihydroxy 5,6-dimethylbenzaldehyde + AMP + diphosphate + NADP(+) [RHEA:63060] PMID:24412543, PMID:31908094
  Evidence for the pathway: experimental (PMID:24412543, PMID:31908094)
Member: Cytochrome P450 monooxygenase ATEG_03631, gene ATEG_03631, UniProt Q0CRQ3, EC 1.-.-.-
  Cofactors: heme
  Location: Membrane; Single-pass membrane protein
  Function: Cytochrome P450 monooxygenase; part of the cluster A that mediates the biosynthesis of azasperpyranones, members of the azaphilone family that exhibit anti-cancer activities (PubMed:31908094). Azasperpyranones are synthesized by 2 clusters, A and B (PubMed:31908094). Cluster A is responsible for the production of the polyhydric phenol moiety while the azaphilonoid scaffold is produced by the cluster B (PubMed:31908094). The non-reducing polyketide synthase ATEG_03629 produces 5-methyl orsellinic acid, which is then reduced to 5-methyl orsellinic aldehyde by the NRPS-like protein ATEG_03630 (PubMed:24412543). 5-methyl orsellinic aldehyde is then first hydroxylated by the FAD-dependent monooxygenase ATEG_03635 and subsequently hydroxylated by the cytochrome P450 monooxygenase ATEG_03631 to produce the unstable polyhydric phenol precursor of azasperpyranones (PubMed:31908094). On the other hand, the polyketide synthase ATEG_07659 is responsible for producing the 3,5-dimethyloctadienone moiety from acetyl-CoA, three malonyl-CoA, and two S-adenosyl methionines (SAM) (Probable). The 3,5-dimethyloctadienone moiety is then loaded onto the SAT domain of ATEG_07661 and extended with four malonyl-CoA and one SAM, which leads to the formation of 2,4-dihydroxy-6-(5,7-dimethyl-2-oxo-trans-3-trans-5-nonadienyl)-3-methylbenzaldehyde (compound 8) after reductive release and aldol condensation (Probable). The FAD-dependent monooxygenase ATEG_07662 is the next enzyme in the biosynthesis sequence and hydroxylates the side chain at the benzylic position of compound 8 (Probable). In Aspergillus nidulans, afoF, the ortholog of the FAD-dependent oxygenase ATEG_07660, is the key enzyme for the biosynthesis of asperfuranone by catalyzing the hydroxylation at C-8 of to prevent the formation of a six-membered ring hemiacetal intermediate and thus facilitating the formation of a five-membered ring to produce asperfuranone (Probable). In Aspergillus terreus, ATEG_07660 is probably not functional, which leads to the formation of the six-membered ring hemiacetal intermediate presperpyranone instead of asperfuranone (Probable). Finally, ATEG_03636 is involved in the condensation of the polyhydric phenol moiety produced by cluster A and the perasperpyranone precursor produced by cluster B, to yield azasperpyranone A (Probable). Further modifications of azasperpyranone A result in the production of derivatives, including azasperpyranone B to F (PubMed:31908094).
  Evidence for the pathway: experimental (PMID:31908094)
Member: FAD-dependent monooxygenase ATEG_03635, gene ATEG_03635, UniProt Q0CRP9, EC 1.-.-.-
  Cofactors: FAD
  Function: FAD-dependent monooxygenase; part of the cluster A that mediates the biosynthesis of azasperpyranones, members of the azaphilone family that exhibit anti-cancer activities (PubMed:31908094). Azasperpyranones are synthesized by 2 clusters, A and B (PubMed:31908094). Cluster A is responsible for the production of the polyhydric phenol moiety while the azaphilonoid scaffold is produced by the cluster B (PubMed:31908094). The non-reducing polyketide synthase ATEG_03629 produces 5-methyl orsellinic acid, which is then reduced to 5-methyl orsellinic aldehyde by the NRPS-like protein ATEG_03630 (PubMed:24412543). 5-methyl orsellinic aldehyde is then first hydroxylated by the FAD-dependent monooxygenase ATEG_03635 and subsequently hydroxylated by the cytochrome P450 monooxygenase ATEG_03631 to produce the unstable polyhydric phenol precursor of azasperpyranones (PubMed:31908094). On the other hand, the polyketide synthase ATEG_07659 is responsible for producing the 3,5-dimethyloctadienone moiety from acetyl-CoA, three malonyl-CoA, and two S-adenosyl methionines (SAM) (Probable). The 3,5-dimethyloctadienone moiety is then loaded onto the SAT domain of ATEG_07661 and extended with four malonyl-CoA and one SAM, which leads to the formation of 2,4-dihydroxy-6-(5,7-dimethyl-2-oxo-trans-3-trans-5-nonadienyl)-3-methylbenzaldehyde (compound 8) after reductive release and aldol condensation (Probable). The FAD-dependent monooxygenase ATEG_07662 is the next enzyme in the biosynthesis sequence and hydroxylates the side chain at the benzylic position of compound 8 (Probable). In Aspergillus nidulans, afoF, the ortholog of the FAD-dependent oxygenase ATEG_07660, is the key enzyme for the biosynthesis of asperfuranone by catalyzing the hydroxylation at C-8 of to prevent the formation of a six-membered ring hemiacetal intermediate and thus facilitating the formation of a five-membered ring to produce asperfuranone (Probable). In Aspergillus terreus, ATEG_07660 is probably not functional, which leads to the formation of the six-membered ring hemiacetal intermediate presperpyranone instead of asperfuranone (Probable). Finally, ATEG_03636 is involved in the condensation of the polyhydric phenol moiety produced by cluster A and the perasperpyranone precursor produced by cluster B, to yield azasperpyranone A (Probable). Further modifications of azasperpyranone A result in the production of derivatives, including azasperpyranone B to F (PubMed:31908094).
  Evidence for the pathway: experimental (PMID:31908094)
Member: Azasperpyranone A biosynthesis cluster A protein ATEG_03636, gene ATEG_03636, UniProt Q0CRP8
  Function: Part of the cluster A that mediates the biosynthesis of azasperpyranones, members of the azaphilone family that exhibit anti-cancer activities (PubMed:31908094). Azasperpyranones are synthesized by 2 clusters, A and B (PubMed:31908094). Cluster A is responsible for the production of the polyhydric phenol moiety while the azaphilonoid scaffold is produced by the cluster B (PubMed:31908094). The non-reducing polyketide synthase ATEG_03629 produces 5-methyl orsellinic acid, which is then reduced to 5-methyl orsellinic aldehyde by the NRPS-like protein ATEG_03630 (PubMed:24412543). 5-methyl orsellinic aldehyde is then first hydroxylated by the FAD-dependent monooxygenase ATEG_03635 and subsequently hydroxylated by the cytochrome P450 monooxygenase ATEG_03631 to produce the unstable polyhydric phenol precursor of azasperpyranones (PubMed:31908094). On the other hand, the polyketide synthase ATEG_07659 is responsible for producing the 3,5-dimethyloctadienone moiety from acetyl-CoA, three malonyl-CoA, and two S-adenosyl methionines (SAM) (Probable). The 3,5-dimethyloctadienone moiety is then loaded onto the SAT domain of ATEG_07661 and extended with four malonyl-CoA and one SAM, which leads to the formation of 2,4-dihydroxy-6-(5,7-dimethyl-2-oxo-trans-3-trans-5-nonadienyl)-3-methylbenzaldehyde (compound 8) after reductive release and aldol condensation (Probable). The FAD-dependent monooxygenase ATEG_07662 is the next enzyme in the biosynthesis sequence and hydroxylates the side chain at the benzylic position of compound 8 (Probable). In Aspergillus nidulans, afoF, the ortholog of the FAD-dependent oxygenase ATEG_07660, is the key enzyme for the biosynthesis of asperfuranone by catalyzing the hydroxylation at C-8 of to prevent the formation of a six-membered ring hemiacetal intermediate and thus facilitating the formation of a five-membered ring to produce asperfuranone (Probable). In Aspergillus terreus, ATEG_07660 is probably not functional, which leads to the formation of the six-membered ring hemiacetal intermediate presperpyranone instead of asperfuranone (Probable). Finally, ATEG_03636 is involved in the condensation of the polyhydric phenol moiety produced by cluster A and the perasperpyranone precursor produced by cluster B, to yield azasperpyranone A (Probable). Further modifications of azasperpyranone A result in the production of derivatives, including azasperpyranone B to F (PubMed:31908094).
  Evidence for the pathway: experimental (PMID:31908094)
Member: Highly reducing polyketide synthase ATEG_07659, gene ATEG_07659, UniProt Q0CF75, EC 2.3.1.-
  Function: Highly reducing polyketide synthase; part of the cluster B that mediates the biosynthesis of azasperpyranones, members of the azaphilone family that exhibit anti-cancer activities (PubMed:31908094). Azasperpyranones are synthesized by 2 clusters, A and B (PubMed:31908094). Cluster A is responsible for the production of the polyhydric phenol moiety while the azaphilonoid scaffold is produced by the cluster B (PubMed:31908094). The non-reducing polyketide synthase ATEG_03629 produces 5-methyl orsellinic acid, which is then reduced to 5-methyl orsellinic aldehyde by the NRPS-like protein ATEG_03630 (PubMed:24412543). 5-methyl orsellinic aldehyde is then first hydroxylated by the FAD-dependent monooxygenase ATEG_03635 and subsequently hydroxylated by the cytochrome P450 monooxygenase ATEG_03631 to produce the unstable polyhydric phenol precursor of azasperpyranones (PubMed:31908094). On the other hand, the polyketide synthase ATEG_07659 is responsible for producing the 3,5-dimethyloctadienone moiety from acetyl-CoA, three malonyl-CoA, and two S-adenosyl methionines (SAM) (Probable). The 3,5-dimethyloctadienone moiety is then loaded onto the SAT domain of ATEG_07661 and extended with four malonyl-CoA and one SAM, which leads to the formation of 2,4-dihydroxy-6-(5,7-dimethyl-2-oxo-trans-3-trans-5-nonadienyl)-3-methylbenzaldehyde (compound 8) after reductive release and aldol condensation (Probable). The FAD-dependent monooxygenase ATEG_07662 is the next enzyme in the biosynthesis sequence and hydroxylates the side chain at the benzylic position of compound 8 (Probable). In Aspergillus nidulans, afoF, the ortholog of the FAD-dependent oxygenase ATEG_07660, is the key enzyme for the biosynthesis of asperfuranone by catalyzing the hydroxylation at C-8 of to prevent the formation of a six-membered ring hemiacetal intermediate and thus facilitating the formation of a five-membered ring to produce asperfuranone (Probable). In Aspergillus terreus, ATEG_07660 is probably not functional, which leads to the formation of the six-membered ring hemiacetal intermediate presperpyranone instead of asperfuranone (Probable). Finally, ATEG_03636 is involved in the condensation of the polyhydric phenol moiety produced by cluster A and the perasperpyranone precursor produced by cluster B, to yield azasperpyranone A (Probable). Further modifications of azasperpyranone A result in the production of derivatives, including azasperpyranone B to F (PubMed:31908094).
  Evidence for the pathway: experimental (PMID:31908094)
Member: Non-reducing polyketide synthase ATEG_07661, gene ATEG_07661, UniProt Q0CF73, EC 2.3.1.-
  Function: Non-reducing polyketide synthase; part of the cluster B that mediates the biosynthesis of azasperpyranones, members of the azaphilone family that exhibit anti-cancer activities (PubMed:31908094). Azasperpyranones are synthesized by 2 clusters, A and B (PubMed:31908094). Cluster A is responsible for the production of the polyhydric phenol moiety while the azaphilonoid scaffold is produced by the cluster B (PubMed:31908094). The non-reducing polyketide synthase ATEG_03629 produces 5-methyl orsellinic acid, which is then reduced to 5-methyl orsellinic aldehyde by the NRPS-like protein ATEG_03630 (PubMed:24412543). 5-methyl orsellinic aldehyde is then first hydroxylated by the FAD-dependent monooxygenase ATEG_03635 and subsequently hydroxylated by the cytochrome P450 monooxygenase ATEG_03631 to produce the unstable polyhydric phenol precursor of azasperpyranones (PubMed:31908094). On the other hand, the polyketide synthase ATEG_07659 is responsible for producing the 3,5-dimethyloctadienone moiety from acetyl-CoA, three malonyl-CoA, and two S-adenosyl methionines (SAM) (Probable). The 3,5-dimethyloctadienone moiety is then loaded onto the SAT domain of ATEG_07661 and extended with four malonyl-CoA and one SAM, which leads to the formation of 2,4-dihydroxy-6-(5,7-dimethyl-2-oxo-trans-3-trans-5-nonadienyl)-3-methylbenzaldehyde (compound 8) after reductive release and aldol condensation (Probable). The FAD-dependent monooxygenase ATEG_07662 is the next enzyme in the biosynthesis sequence and hydroxylates the side chain at the benzylic position of compound 8 (Probable). In Aspergillus nidulans, afoF, the ortholog of the FAD-dependent oxygenase ATEG_07660, is the key enzyme for the biosynthesis of asperfuranone by catalyzing the hydroxylation at C-8 of to prevent the formation of a six-membered ring hemiacetal intermediate and thus facilitating the formation of a five-membered ring to produce asperfuranone (Probable). In Aspergillus terreus, ATEG_07660 is probably not functional, which leads to the formation of the six-membered ring hemiacetal intermediate presperpyranone instead of asperfuranone (Probable). Finally, ATEG_03636 is involved in the condensation of the polyhydric phenol moiety produced by cluster A and the perasperpyranone precursor produced by cluster B, to yield azasperpyranone A (Probable). Further modifications of azasperpyranone A result in the production of derivatives, including azasperpyranone B to F (PubMed:31908094).
  Evidence for the pathway: experimental (PMID:31908094)
Member: FAD-dependent monooxygenase ATEG_07662, gene ATEG_07662, UniProt Q0CF72, EC 1.-.-.-
  Cofactors: FAD
  Location: Membrane; Single-pass membrane protein
  Function: FAD-dependent monooxygenase; part of the cluster B that mediates the biosynthesis of azasperpyranones, members of the azaphilone family that exhibit anti-cancer activities (PubMed:31908094). Azasperpyranones are synthesized by 2 clusters, A and B (PubMed:31908094). Cluster A is responsible for the production of the polyhydric phenol moiety while the azaphilonoid scaffold is produced by the cluster B (PubMed:31908094). The non-reducing polyketide synthase ATEG_03629 produces 5-methyl orsellinic acid, which is then reduced to 5-methyl orsellinic aldehyde by the NRPS-like protein ATEG_03630 (PubMed:24412543). 5-methyl orsellinic aldehyde is then first hydroxylated by the FAD-dependent monooxygenase ATEG_03635 and subsequently hydroxylated by the cytochrome P450 monooxygenase ATEG_03631 to produce the unstable polyhydric phenol precursor of azasperpyranones (PubMed:31908094). On the other hand, the polyketide synthase ATEG_07659 is responsible for producing the 3,5-dimethyloctadienone moiety from acetyl-CoA, three malonyl-CoA, and two S-adenosyl methionines (SAM) (Probable). The 3,5-dimethyloctadienone moiety is then loaded onto the SAT domain of ATEG_07661 and extended with four malonyl-CoA and one SAM, which leads to the formation of 2,4-dihydroxy-6-(5,7-dimethyl-2-oxo-trans-3-trans-5-nonadienyl)-3-methylbenzaldehyde (compound 8) after reductive release and aldol condensation (Probable). The FAD-dependent monooxygenase ATEG_07662 is the next enzyme in the biosynthesis sequence and hydroxylates the side chain at the benzylic position of compound 8 (Probable). In Aspergillus nidulans, afoF, the ortholog of the FAD-dependent oxygenase ATEG_07660, is the key enzyme for the biosynthesis of asperfuranone by catalyzing the hydroxylation at C-8 of to prevent the formation of a six-membered ring hemiacetal intermediate and thus facilitating the formation of a five-membered ring to produce asperfuranone (Probable). In Aspergillus terreus, ATEG_07660 is probably not functional, which leads to the formation of the six-membered ring hemiacetal intermediate presperpyranone instead of asperfuranone (Probable). Finally, ATEG_03636 is involved in the condensation of the polyhydric phenol moiety produced by cluster A and the perasperpyranone precursor produced by cluster B, to yield azasperpyranone A (Probable). Further modifications of azasperpyranone A result in the production of derivatives, including azasperpyranone B to F (PubMed:31908094).
  Evidence for the pathway: experimental (PMID:31908094)
Member: Trans-prenyltransferase abpB, gene abpB, UniProt Q0CX54, EC 2.5.1.-, 2.5.1.35
  aspulvinone E + 2 dimethylallyl diphosphate => aspulvinone H + 2 diphosphate [RHEA:13809] PMID:28791090
  butyrolactone II + dimethylallyl diphosphate => butyrolactone I + diphosphate [RHEA:72903] PMID:28791090
  Evidence for the pathway: experimental (PMID:28791090)
Member: Nonribosomal peptide synthetase apvA, gene apvA, UniProt Q0CWD0, EC 2.3.1.-
  2 3-(4-hydroxyphenyl)pyruvate + AH2 + 2 ATP + O2 => aspulvinone E + A + 2 AMP + CO2 + 2 diphosphate + H2O + H(+) [RHEA:63824] PMID:23841722, PMID:28791090, PMID:29305695
  Function: Nonribosomal peptide synthetase; part of the gene cluster that mediates the biosynthesis of aspulvinones (PubMed:23841722, PubMed:28791090, PubMed:29305695). The nonribosomal peptide synthetase apvA is responsible for the production of aspulvinone E, the core structure of aspulvinones (PubMed:23841722, PubMed:28791090, PubMed:29305695). ApvA first activates 4-hydroxyphenylpyruvate (HPPA) through its A domain to AMP-HPPA (Probable). The HPPA unit is then loaded to the T domain and eventually transferred to the TE domain (Probable). Upon loading of another HPPA unit to the T domain, the TE domain promotes the enolate formation on the unit attached (Probable). The next step involves head to tail Claisen condensation, followed by the keto-enol tautermerization and a nucleophilic attack on the carbonyl carbon to yield the furanone partial structure (Probable). A spontaneous oxidation at the beta-carbon of the thioester might occur in aerobic condition (Probable). The TE domain then catalyzes the hydrolysis of the thioester, followed by spontaneous decarboxylation, dehydroxylation and keto-enol tautermerization to give the aspulvinone core (Probable). Aspulvinone E is highly unstable and converted to isoaspulvinone E in the presence of light (PubMed:29305695). The structural diversity of the aspulvinones suggests that other tailoring enzymes are involved and have still to be identified (Probable).
  Evidence for the pathway: experimental (PMID:23841722, PMID:28791090, PMID:29305695)
Member: 6-methylsalicylate 1-monooxygenase atA, gene atA, UniProt Q0CJ62, EC 1.14.99.-
  6-methylsalicylate + AH2 + O2 + H(+) => 3-methylcatechol + A + CO2 + H2O [RHEA:84147] PMID:29391515
  Cofactors: FAD
  Location: Membrane; Single-pass membrane protein
  Function: 6-methylsalicylate 1-monooxygenase; part of the gene cluster that mediates the biosynthesis of terreic acid, a quinone epoxide inhibitor of Bruton's tyrosine kinase (PubMed:24534845, PubMed:25265334, PubMed:29391515). The first step of the pathway is the synthesis of 6-methylsalicylic acid (6-MSA) by the 6-methylsalicylic acid synthase atX (PubMed:25265334, PubMed:29391515, PubMed:9003280, PubMed:9438344). In the biosynthesis of 6-MSA, atX utilizes one acetyl-CoA and three malonyl-CoAs as its substrates and catalyzes a series of programmed reactions including Claisen condensation, reduction, aldol cyclization, and the hydrolytic cleavage that yields 6-MSA (PubMed:25265334, PubMed:9003280, PubMed:9438344). The 6-methylsalicylate 1-monooxygenase atA then catalyzes the decarboxylative hydroxylation of 6-MSA to 3-methylcatechol (PubMed:25265334, PubMed:29391515). The next step is the conversion of 3-methylcatechol to 3-methyl-1,2,4-benzenetriol by cytochrome P450 monooxygenase atE, which is enhanced by cytochrome P450 monooxygenase atG (PubMed:25265334, PubMed:29391515). Then, the epoxidase atD catalyzes the epoxidation and hydroxyl oxidation of 3-methyl-1,2,4-benzenetriol to terremutin (PubMed:29391515). Lastly, GMC oxidoreductase atC oxidizes terremutin to terreic acid (PubMed:25265334, PubMed:29391515).
  Evidence for the pathway: experimental (PMID:25265334, PMID:29391515)
Member: Glucose methanol choline oxidoreductase atC, gene atC, UniProt Q0CJ60, EC 1.1.99.-
  terremutin + A => terreate + AH2 [RHEA:84167] PMID:29391515
  Evidence for the pathway: experimental (PMID:25265334, PMID:29391515)
Member: Epoxidase atD, gene atD, UniProt Q0CJ58
  Function: Epoxidase; part of the gene cluster that mediates the biosynthesis of terreic acid, a quinone epoxide inhibitor of Bruton's tyrosine kinase (PubMed:24534845, PubMed:25265334, PubMed:29391515). The first step of the pathway is the synthesis of 6-methylsalicylic acid (6-MSA) by the 6-methylsalicylic acid synthase atX (PubMed:25265334, PubMed:29391515, PubMed:9003280, PubMed:9438344). In the biosynthesis of 6-MSA, atX utilizes one acetyl-CoA and three malonyl-CoAs as its substrates and catalyzes a series of programmed reactions including Claisen condensation, reduction, aldol cyclization, and the hydrolytic cleavage that yields 6-MSA (PubMed:25265334, PubMed:9003280, PubMed:9438344). The 6-methylsalicylate 1-monooxygenase atA then catalyzes the decarboxylative hydroxylation of 6-MSA to 3-methylcatechol (PubMed:25265334, PubMed:29391515). The next step is the conversion of 3-methylcatechol to 3-methyl-1,2,4-benzenetriol by cytochrome P450 monooxygenase atE, which is enhanced by cytochrome P450 monooxygenase atG (PubMed:25265334, PubMed:29391515). Then, the epoxidase atD catalyzes the epoxidation and hydroxyl oxidation of 3-methyl-1,2,4-benzenetriol to terremutin (PubMed:29391515). Lastly, GMC oxidoreductase atC oxidizes terremutin to terreic acid (PubMed:25265334, PubMed:29391515).
  Evidence for the pathway: experimental (PMID:25265334, PMID:29391515)
Member: Cytochrome P450 monooxygenase atE, gene atE, UniProt Q0CJ57, EC 1.14.-.-
  3-methylcatechol + AH2 + O2 => 3-methylbenzene-1,2,4-triol + A + H2O [RHEA:84151] PMID:29391515
  Cofactors: heme
  Evidence for the pathway: experimental (PMID:25265334, PMID:29391515)
Member: Cytochrome P450 monooxygenase atG, gene atG, UniProt Q0CJ54, EC 1.-.-.-
  Cofactors: heme
  Function: Cytochrome P450 monooxygenase; part of the gene cluster that mediates the biosynthesis of terreic acid, a quinone epoxide inhibitor of Bruton's tyrosine kinase (BTK) (PubMed:24534845, PubMed:25265334). The first step of the pathway is the synthesis of 6-methylsalicylic acid (6-MSA) by the 6-methylsalicylic acid synthase atX (PubMed:25265334, PubMed:29391515, PubMed:9003280, PubMed:9438344). In the biosynthesis of 6-MSA, atX utilizes one acetyl-CoA and three malonyl-CoAs as its substrates and catalyzes a series of programmed reactions including Claisen condensation, reduction, aldol cyclization, and the hydrolytic cleavage that yields 6-MSA (PubMed:25265334, PubMed:9003280, PubMed:9438344). The 6-methylsalicylate 1-monooxygenase atA then catalyzes the decarboxylative hydroxylation of 6-MSA to 3-methylcatechol (PubMed:25265334, PubMed:29391515). The next step is the conversion of 3-methylcatechol to 3-methyl-1,2,4-benzenetriol by cytochrome P450 monooxygenase atE, which is enhanced by cytochrome P450 monooxygenase atG (PubMed:25265334, PubMed:29391515). Then, the epoxidase atD catalyzes the epoxidation and hydroxyl oxidation of 3-methyl-1,2,4-benzenetriol to terremutin (PubMed:29391515). Lastly, GMC oxidoreductase atC oxidizes terremutin to terreic acid (PubMed:25265334, PubMed:29391515).
  Evidence for the pathway: experimental (PMID:25265334, PMID:29391515)
Member: 6-methylsalicylic acid synthase, gene atX, UniProt Q0CJ59, EC 2.3.1.165
  3 malonyl-CoA + acetyl-CoA + NADPH + 3 H(+) = 6-methylsalicylate + 3 CO2 + NADP(+) + 4 CoA + H2O [RHEA:12240] PMID:17004275, PMID:18412189, PMID:20304931, PMID:9003280
  Function: 6-methylsalicylic acid synthase; part of the gene cluster that mediates the biosynthesis of terreic acid, a quinone epoxide inhibitor of Bruton's tyrosine kinase (PubMed:17004275, PubMed:25265334). The first step of the pathway is the synthesis of 6-methylsalicylic acid (6-MSA) by the 6-methylsalicylic acid synthase atX (PubMed:17004275, PubMed:18412189, PubMed:20304931, PubMed:24534845, PubMed:25265334, PubMed:29391515, PubMed:9003280, PubMed:9438344). In the biosynthesis of 6-MSA, atX utilizes one acetyl-CoA and three malonyl-CoAs as its substrates and catalyzes a series of programmed reactions including Claisen condensation, reduction, aldol cyclization, and the hydrolytic cleavage that yields 6-MSA (PubMed:18412189, PubMed:20304931, PubMed:25265334, PubMed:9003280, PubMed:9438344). The 6-methylsalicylate 1-monooxygenase atA then catalyzes the decarboxylative hydroxylation of 6-MSA to 3-methylcatechol (PubMed:25265334, PubMed:29391515). The next step is the conversion of 3-methylcatechol to 3-methyl-1,2,4-benzenetriol by cytochrome P450 monooxygenase atE, which is enhanced by cytochrome P450 monooxygenase atG (PubMed:25265334, PubMed:29391515). Then, the epoxidase atD catalyzes the epoxidation and hydroxyl oxidation of 3-methyl-1,2,4-benzenetriol to terremutin (PubMed:29391515). Lastly, GMC oxidoreductase atC oxidizes terremutin to terreic acid (PubMed:25265334, PubMed:29391515).
  Evidence for the pathway: experimental (PMID:25265334, PMID:29391515)
Member: Nonribosomal peptide synthetase atqA, gene atqA, UniProt Q0D034, EC 2.3.1.-
  Function: Nonribosomal peptide synthetase; part of the gene cluster that mediates the biosynthesis of asterriquinone CT5, a natural product that displays potential biological activities including antitumor and insulin mimic activities (PubMed:23841722). The nonribosomal peptide synthetase atqA is responsible for the production of the benzoquinone derivative didemethylasterriquinone D (DDAQ D), via condensation of 2 indole pyruvic acid (IPA) molecules (PubMed:23841722). The symmetric connectivity of the 2 IPA molecules is thought to arise by head-to-tail dual Claisen condensations catalyzed by the TE domain of atqA (By similarity). DDAQ D represents the core structure of asterriquinones and is further modified by yet unidentified tailoring enzymes to lead to the production of asterriquinone CT5 (PubMed:23841722).
  Evidence for the pathway: experimental (PMID:23841722)
Member: Nonribosomal peptide synthetase btyA, gene btyA, UniProt Q0CU19, EC 2.3.1.-
  2 3-(4-hydroxyphenyl)pyruvate + 2 ATP + H2O => (2S)-2-(4-hydoxybenzyl)-3-(4-hydroxyphenyl)-2-furonol carboxylate + 2 AMP + 2 diphosphate + H(+) [RHEA:63900] PMID:29305695
  Evidence for the pathway: experimental (PMID:23841722, PMID:27978657, PMID:29305695)
Member: Class II O-methyltransferase gedA, gene gedA, UniProt Q0CCY5, EC 2.1.1.283
  emodin + S-adenosyl-L-methionine => questin + S-adenosyl-L-homocysteine + H(+) [RHEA:36643] PMID:1444712, PMID:35475366
  omega-hydroxyemodin + S-adenosyl-L-methionine => questinol + S-adenosyl-L-homocysteine + 2 H(+) [RHEA:84819] PMID:35475366
  Function: Class II O-methyltransferase; part of the gene cluster that mediates the biosynthesis of geodin, an intermediate in the biosynthesis of other natural products (PubMed:1444712, PubMed:24009710, PubMed:35475366). Within the pathway, gedA methylates the C-1 hydroxyl group of emodin to produce questin (PubMed:1444712, PubMed:35475366). GedA is also able to use omega-hydroxyemodin, the hydroxylated derivative of emodin, as a substrate, to convert it into questinol (PubMed:35475366). The pathway begins with the synthesis of atrochrysone thioester by the polyketide synthase (PKS) gedC. The atrochrysone carboxyl ACP thioesterase gedB then breaks the thioester bond and releases the atrochrysone carboxylic acid from gedC. The atrochrysone carboxylic acid is then converted to atrochrysone by gedI which is further transformed into emodinanthrone. The next step is performed by the emodinanthrone oxygenase gedH that catalyzes the oxidation of emodinanthrone to emodin. Emodin O-methyltransferase encoded by gedA then catalyzes methylation of the C-1 hydroxyl group of emodin to form questin. Ring cleavage of questin is mediated by gefF and gedK. GedF is responsible for the reduction of the keto group at C-10 in questin to a hydroxyl group with the aid of NADPH. The C-10-C-4a bond of the resultant questin hydroquinone is subsequently cleaved by the atypical cofactor-free dioxygenase gedK, giving rise to desmethylsulochrin. Another methylation step catalyzed by methyltransferase gedG leads to the formation of sulochrin which is further converted to dihydrogeodin by the sulochrin halogenase gedL. Finally, the dihydrogeodin oxidase gedJ catalyzes the stereospecific phenol oxidative coupling reaction converting dihydrogeodin to geodin (Probable).
  Evidence for the pathway: experimental (PMID:24009710)
Member: Atrochrysone carboxyl ACP thioesterase, gene gedB, UniProt Q0CCY4, EC 3.1.2.-
  (3R)-atrochrysone 2-carbonyl-[ACP] + H2O => (3R)-atrochrysone 2-carboxylate + holo-[ACP] + H(+) [RHEA:64236] PMID:19549600
  Cofactors: Zn(2+)
  Function: Atrochrysone carboxyl ACP thioesterase; part of the gene cluster that mediates the biosynthesis of geodin, an intermediate in the biosynthesis of other natural products (PubMed:19549600, PubMed:24009710, PubMed:7665560). Within the pathway, gedB breaks the thioester bond to release the atrochrysone carboxylic acid from the non-reducing polyketide synthase gedC (PubMed:19549600). The pathway begins with the synthesis of atrochrysone thioester by the polyketide synthase (PKS) gedC. The atrochrysone carboxyl ACP thioesterase gedB then breaks the thioester bond and releases the atrochrysone carboxylic acid from gedC. The atrochrysone carboxylic acid is then converted to atrochrysone by gedI which is further transformed into emodinanthrone. The next step is performed by the emodinanthrone oxygenase gedH that catalyzes the oxidation of emodinanthrone to emodin. Emodin O-methyltransferase encoded by gedA then catalyzes methylation of the C-1 hydroxyl group of emodin to form questin. Ring cleavage of questin is mediated by gefF and gedK. GedF is responsible for the reduction of the keto group at C-10 in questin to a hydroxyl group with the aid of NADPH. The C-10-C-4a bond of the resultant questin hydroquinone is subsequently cleaved by the atypical cofactor-free dioxygenase gedK, giving rise to desmethylsulochrin. Another methylation step catalyzed by methyltransferase gedG leads to the formation of sulochrin which is further converted to dihydrogeodin by the sulochrin halogenase gedL. Finally, the dihydrogeodin oxidase gedJ catalyzes the stereospecific phenol oxidative coupling reaction converting dihydrogeodin to geodin (Probable).
  Evidence for the pathway: experimental (PMID:24009710)

Pathway: Secondary metabolite biosynthesis in Aspergillus terreus (strain NIH 2624 / FGSC A1156). (part 1 of 3)
